Organism: Chromobacterium violaceum (strain ATCC 12472 / DSM 30191 / JCM 1249 / CCUG 213 / NBRC 12614 / NCIMB 9131 / NCTC 9757 / MK)

Sub-pathway: dTMP from thymine
Step 1 of 2: Thymidine phosphorylase, gene deoA (CV_3700), UniProt Q7NRT0, EC 2.4.2.4
  thymidine + phosphate = 2-deoxy-alpha-D-ribose 1-phosphate + thymine [RHEA:16037]
  Function: The enzymes which catalyze the reversible phosphorolysis of pyrimidine nucleosides are involved in the degradation of these compounds and in their utilization as carbon and energy sources, or in the rescue of pyrimidine bases for nucleotide synthesis.
  Evidence for the pathway: by sequence model

Pathway: dTMP biosynthesis via salvage pathway (pyrimidine metabolism) in Chromobacterium violaceum (strain ATCC 12472 / DSM 30191 / JCM 1249 / CCUG 213 / NBRC 12614 / NCIMB 9131 / NCTC 9757 / MK).
